Hematopoietic prostaglandin D synthase (gene HPGDS, UniProt O60760, HMDBP01575, locus 4q22.3); also called GST class-sigma, Glutathione S-transferase, Glutathione-dependent PGD synthase, Glutathione-requiring prostaglandin D synthase, H-PGDS, Prostaglandin-H2 D-isomerase

Organism: Homo sapiens
Type: enzyme
EC: 5.3.99.2, 2.5.1.18
Location: Cytoplasm
General function: Involved in glutathione transferase activity
Specific function: Bifunctional enzyme which catalyzes both the conversion of PGH2 to PGD2, a prostaglandin involved in smooth muscle contraction/relaxation and a potent inhibitor of platelet aggregation, and the conjugation of glutathione with a wide range of aryl halides and organic isothiocyanates. Also exhibits low glutathione-peroxidase activity towards cumene hydroperoxide.
Domains: GST_C (PF00043), GST_N (PF02798)

Reactions:
(5Z,13E,15S)-9-alpha,11-alpha-epidioxy-15-hydroxyprosta-5,13-dienoate = (5Z,13E,15S)-9-alpha,15-dihydroxy-11-oxoprosta-5,13-dienoate (experimental data)
RX+Glutathione = HX+R-S-glutathione (experimental data)
Prostaglandin H2 = Prostaglandin D2 (experimental data; R02266)

Pathways:
Arachidonic acid metabolism (map00590); Arachidonic Acid Metabolism (SMP00075)

Associated metabolites:
Prostaglandin H2; Prostaglandin D2; Glutathione (PMID 17139284, 17016423, 16547010, 15113825, 8415655, 10592235); Glycerol (PMID 17139284, 17016423); Cumene hydroperoxide

Gene Ontology:
Biological process: prostaglandin metabolic process; locomotory behavior; signal transduction; prostaglandin biosynthetic process
Cellular component: cytoplasm; nucleus
Molecular function: prostaglandin-D synthase activity; glutathione transferase activity; magnesium ion binding; calcium ion binding

References:
PMID 14702039, PMID 15489334, PMID 10824118, PMID 11672424, PMID 9425264, PMID 9353279